RHEA:46856: 4,4-dimethyl-5alpha-cholesta-8,24-dien-3beta-ol + NADPH + H(+) = 4,4-dimethyl-5alpha-cholest-8-en-3beta-ol + NADP(+)

Left side:
- 4,4-dimethyl-5alpha-cholesta-8,24-dien-3beta-ol [14-demethyllanosterol]: CHEBI:18364; formula C29H48O, charge 0; SMILES CC(C)=CCC[C@@H](C)[C@H]1CC[C@H]2C3=C(CC[C@]12C)[C@@]1(C)CC[C@H](O)C(C)(C)[C@@H]1CC3
- NADPH [NADPH(4−)]: CHEBI:57783; formula C21H26N7O17P3, charge -4; SMILES NC(=O)C1=CN([C@@H]2O[C@H](COP(=O)([O-])OP(=O)([O-])OC[C@H]3O[C@@H](n4cnc5c(N)ncnc54)[C@H](OP(=O)([O-])[O-])[C@@H]3O)[C@@H](O)[C@H]2O)C=CC1
- H(+) [hydron]: CHEBI:15378; formula H, charge 1; SMILES [H+]
Right side:
- 4,4-dimethyl-5alpha-cholest-8-en-3beta-ol [4,4-dimethyl-5α-cholest-8-en-3β-ol]: CHEBI:87044; formula C29H50O, charge 0; SMILES CC(C)CCC[C@@H](C)[C@H]1CC[C@H]2C3=C(CC[C@]12C)[C@@]1(C)CC[C@H](O)C(C)(C)[C@@H]1CC3
- NADP(+) [NADP(3−)]: CHEBI:58349; formula C21H25N7O17P3, charge -3; SMILES NC(=O)c1ccc[n+]([C@@H]2O[C@H](COP(=O)([O-])OP(=O)([O-])OC[C@H]3O[C@@H](n4cnc5c(N)ncnc54)[C@H](OP(=O)([O-])[O-])[C@@H]3O)[C@@H](O)[C@H]2O)c1
Reaction SMILES (left to right): [H][C@@]12CC[C@]([H])([C@H](C)CCC=C(C)C)[C@@]1(C)CCC1=C2CC[C@@]2([H])C(C)(C)[C@@H](O)CC[C@]12C.NC(=O)C1=CN([C@@H]2O[C@H](COP(=O)([O-])OP(=O)([O-])OC[C@H]3O[C@@H](N4C=NC5=C4N=CN=C5N)[C@H](OP(=O)([O-])[O-])[C@@H]3O)[C@@H](O)[C@H]2O)C=CC1.[H+]>>[H][C@@]12CC[C@]([H])([C@H](C)CCCC(C)C)[C@@]1(C)CCC1=C2CC[C@@]2([H])C(C)(C)[C@@H](O)CC[C@]12C.NC(=O)C1=CC=C[N+]([C@@H]2O[C@H](COP(=O)([O-])OP(=O)([O-])OC[C@H]3O[C@@H](N4C=NC5=C4N=CN=C5N)[C@H](OP(=O)([O-])[O-])[C@@H]3O)[C@@H](O)[C@H]2O)=C1
Status: approved, chemically balanced.

Literature: PMID:26114596
